Caption: Signaling pathway of adrenomedullin (AM) in cells forming the blood-brain barrier.AM binds to a heterodimer receptor composed of the calcitonin receptor-like receptor (CLR) and receptor activity-modifying protein type 2 (RAMP2) or 3 (RAMP3), termed AM1 and AM2 receptors, respectively. Upregulation of AM in endothelial cells by hypoxic-ischemic injury, shear stress, or proinflammatory cytokines induces angiogenesis through activation of Akt, MAPK, and FAK in an autocrine manner. AM directly binds to AM receptors on vascular smooth muscle cells (SMCs) and induces SMC migration and vasodilation. AM also promotes differentiation of oligodendrocyte precursor cells into mature oligodendrocytes under hypoxic conditions. These activities may synergistically serve as protective factors, mitigating against cerebrovascular diseases such as ischemic stroke and vascular cognitive impairment.Abbreviations: cAMP, adenosine 3′,5′-cyclic monophosphate; cGMP, guanosine 3′,5′-cyclic monophosphate; eNOS, endothelial nitric oxide synthase; ERK, extracellular signal-regulated kinase; FAK, focal adhesion kinase; IP3, inositol triphosphate; MEK, mitogen-activated protein kinase; NO, nitric oxide; PI3K, phosphatidylinositol 3-kinase; PKA, protein kinase A; PKG, protein kinase G.
Paper: Adrenomedullin: A vasoactive agent for sporadic and hereditary vascular cognitive impairment. Masafumi Ihara, et al. Cereb Circ Cogn Behav. 2021;2:100007. PMC9616331, F1
Pathway figure: Adrenomedullin: A vasoactive agent for sporadic and hereditary vascular cognitive impairment
